Other reactions (part 30 of 36)

ModelSEED model template for mycobacteria. Each reaction is followed by the functional roles that bring it into a model.

Glycerol-3-phosphate + 0.08 Hexadecenoyl-ACP + 0.04 Octadecanoyl-ACP + 0.06 Octadecynoyl-ACP + 1.38 Palmitoyl-ACP + 0.26 Myristoyl-ACPs + 0.06 cis-octadec-11-enoyl-[acyl-carrier protein] + 0.12 Octadecatetraenoyl-ACP (n-C18:4ACP) <=> 2 ACP + 0.02 Phosphatidate (S. typhimurium) (rxn30511; gapfilling)
CoA + Pyruvate + H+ + flavodoxin (oxidized) <=> CO2 + Acetyl-CoA + flavodoxin (reduced) (rxn30514; gapfilling)
H2O + 0.02 Phosphatidylglycerophosphate (S. typhimurium) => Phosphate + 0.02 Phosphatidylglycerol (S. typhimurium) (rxn30515; gapfilling)
Glycerol-3-phosphate + 0.02 CDP diacylglycerol (S. typhimurium) => CMP + H+ + 0.02 Phosphatidylglycerophosphate (S. typhimurium) (rxn30516; gapfilling)
H2O + 0.02 Phosphatidylglycerol (S. typhimurium) => H+ + 0.69 Palmitate + 0.02 ocdca + 0.13 Myristic acid + 0.04 hexadecenoate + 0.03 octadecenoate + 0.03 octadecynoate + 0.02 acyl-glycerolphosphoglycerol (S. typhimurium) + 0.06 Octadecatetraenoic acid (n-C18:4) (rxn30517; gapfilling)
H2O + 0.02 Phosphatidylethanolamine (S. typhimurium) => H+ + 0.69 Palmitate + 0.02 ocdca + 0.13 Myristic acid + 0.04 hexadecenoate + 0.03 octadecenoate + 0.03 octadecynoate + 0.02 acyl-glycerophosphoethanolamine (S. typhimurium) + 0.06 Octadecatetraenoic acid (n-C18:4) (rxn30518; gapfilling)
H+ + Bactoprenyl diphosphate + peptidoglycan subunit of Salmonella => GlcNAc-(1->4)-MurNAc-pentapeptide-diphosphoundecaprenol (rxn30519; gapfilling)
H+ + 0.02 Phosphatidylserine (S. typhimurium) => CO2 + 0.02 Phosphatidylethanolamine (S. typhimurium) (rxn30520; gapfilling)
L-Serine + 0.02 CDP diacylglycerol (S. typhimurium) => CMP + H+ + 0.02 Phosphatidylserine (S. typhimurium) (rxn30521; gapfilling)
H+ + CDP + Undecaprenyl diphosphate galactose-rhamnose-mannose-abequose => CDP-abequose + Undecaprenyl diphosphate galactose-rhamnose-mannose (rxn30535; gapfilling)
UMP + Undecaprenyl diphosphate galactose => UDP-galactose + di-trans,poly-cis-Undecaprenyl phosphate (rxn30536; gapfilling)
GDP + H+ + Undecaprenyl diphosphate galactose-rhamnose-mannose => GDP-mannose + Undecaprenyl diphosphate galactose-rhamnose (rxn30537; gapfilling)
H+ + dTDP + Undecaprenyl diphosphate galactose-rhamnose => dTDP-rhamnose + Undecaprenyl diphosphate galactose (rxn30538; gapfilling)
UDP + undecaprenyl phosphate-4-amino-4-deoxy-L-arabinose => UDP-L-Ara4N + di-trans,poly-cis-Undecaprenyl phosphate (rxn30539; gapfilling)
H2O + Maleamate => NH3 + Maleate (rxn30544; gapfilling)
NAD + 3-Hydroxyisobutyrate <=> NADH + H+ + (S)-Methylmalonate semialdehyde (rxn30548; gapfilling)
H2O + NAD + L-Isoleucine <=> NADH + NH3 + H+ + 3MOP (rxn30549; gapfilling)
H2O + NAD + L-Leucine <=> NADH + NH3 + H+ + 4MOP (rxn30550; gapfilling)
NADPH + O2 + Kaurenic acid => NADP + (-)-Kaur-16-en-7beta-ol-19-oic acid (rxn30559; gapfilling)
NADPH + O2 + (-)-ABA => NADP + 8'-Hydroxyabscisate (rxn30561; gapfilling)
NADP + Phosphate + Glyceraldehyde3-phosphate => NADPH + 2 H+ + DPG (rxn30562; gapfilling)
NADP + Glyceraldehyde3-phosphate => NADPH + 3-Phosphoglycerate (rxn30563; gapfilling)
ribose-5-phosphate + L-Xylulose 5-phosphate <=> Glyceraldehyde3-phosphate + Sedoheptulose7-phosphate (rxn30570; gapfilling)
Acetyl-CoA + 3-Methyl-2-oxobutanoate => CoA + 2-Isopropylmalate (rxn30571; gapfilling)
Tetrahydrofolate + Trimethylsulfonium <=> 5-Methyltetrahydrofolate + CPD-7670 (rxn30572; gapfilling)
S-Adenosyl-L-methionine + 3-demethylubiquinol-9 <=> S-Adenosyl-homocysteine + 3 H+ + Ubiquinone-9 (rxn30573; gapfilling)
UDP-glucose + DOLICHOLP <=> UDP + CPD-166 (rxn30574; gapfilling)
H2O + Phosphoenolpyruvate => 2-Phospho-D-glycerate (rxn30576; gapfilling)
D-Erythrose4-phosphate + L-Xylulose 5-phosphate <=> Glyceraldehyde3-phosphate + beta-D-Fructose 6-phosphate (rxn30577; gapfilling)
H2O + 3-Methyl-2-oxobutanoate + 5-10-Methylenetetrahydrofolate => Tetrahydrofolate + 2-Dehydropantoate (rxn30578; gapfilling)
H2O + L-3-Cyanoalanine => L-Asparagine (rxn30579; gapfilling)
H2O + 3-Dehydroshikimate => 5-Dehydroquinate (rxn30580; gapfilling)
3-Hydroxyisobutyryl-CoA => CoA + 3-Hydroxyisobutyrate (rxn30581; gapfilling)
H2O + Ins(1,4,5)P3 => Phosphate + Inositol 1,4-bisphosphate (rxn30583; gapfilling)
H2O + 6-Phosphosucrose => D-Fructose + beta-D-Glucose 6-phosphate (rxn30584; gapfilling)
H2O + 2 Dextran <=> Maltose (rxn30585; gapfilling)
5-Hydroxyisourate => 5-Hydroxy-2-oxo-4-ureido-2,5-dihydro-1H-imidazole-5-carboxylate (rxn30586; gapfilling)
L-3-Cyanoalanine => NH3 + L-Aspartate (rxn30587; gapfilling)
GppppG => GTP + GMP (rxn30588; gapfilling)
6-phospho-D-glucono-1-5-lactone => 6-Phospho-D-gluconate (rxn30593; gapfilling)
NADPH + H+ + 2-Aceto-2-hydroxybutanoate <=> NADP + 2,3-Dihydroxy-3-methylvalerate (rxn30595; gapfilling)
H2O + N-Acetylornithine => Acetate + Ornithine (rxn30596; gapfilling)
H2O + H+ + Adenosine => NH3 + Inosine (rxn30598; gapfilling)
H2O + Adenosine => Adenine + Ribose (rxn30599; gapfilling)
H2O + Agmatine => Urea + Putrescine (rxn30601; gapfilling)
H2O + Agmatine => NH3 + N-Carbamoylputrescine (rxn30602; gapfilling)
Galactose <=> alpha-D-Galactose (rxn30604; gapfilling)
NAD + Allysine => NADH + L-2-Aminoadipate (rxn30608; gapfilling)
H2O + Melibiose => beta-D-Glucose + Galactose (rxn30609; gapfilling)
Maltose + Amylotriose <=> beta-D-Glucose + Maltotetraose (rxn30612; gapfilling)
H2O + L-Arginine => Ornithine + Urea (rxn30615; gapfilling)
O2 + L-Arginine => H2O + CO2 + 4-Guanidinobutanamide (rxn30616; gapfilling)
H2O + L-Arginine => NH3 + Citrulline (rxn30617; gapfilling)
H2O + L-Asparagine => NH3 + L-Aspartate (rxn30618; gapfilling)
H2O + cis-Aconitate => Citrate (rxn30619; gapfilling)
H2O + cis-Aconitate => D-threo-Isocitric acid (rxn30620; gapfilling)
3-Ureidopropanoate => CO2 + NH3 + beta-Alanine (rxn30622; gapfilling)
H2O + LACT => beta-D-Glucose + Galactose (rxn30623; gapfilling)
ApppA => ADP + AMP (rxn30624; gapfilling)
CO2 + L-Phenylalanine => Pretyrosine (rxn30626; gapfilling)
Citrulline => CO2 + NH3 + Ornithine (rxn30630; gapfilling)
Acetyl-CoA + Oxaloacetate => CoA + Citrate (rxn30631; gapfilling)
H2O + L-Cystathionine => NH3 + Pyruvate + Homocysteine (rxn30634; gapfilling)
H2O + L-Cystathionine => L-Serine + Homocysteine (rxn30635; gapfilling)
Deoxycytidine => NH3 + Deoxyuridine (rxn30636; gapfilling)
Cytidine => NH3 + Uridine (rxn30637; gapfilling)
O2 + 4 Cytochromes-C-Reduced <=> 4 Cytochromes-C (rxn30638; gapfilling)
D-Lactate + 2 Cytochromes-C <=> Pyruvate + 2 Cytochromes-C-Reduced (rxn30647; gapfilling)
DEOXY-RIBOSE-1P <=> DEOXY-RIBOSE-5P (rxn30648; gapfilling)
H2O + Phosphoenolpyruvate + D-Erythrose4-phosphate => Phosphate + DAHP (rxn30649; gapfilling)
dCTP => NH3 + dUTP (rxn30650; gapfilling)
D-Cysteine => NH3 + Pyruvate + H2S (rxn30651; gapfilling)
Isopentenyldiphosphate + all-trans-Decaprenyl diphosphate => PPi + all-trans-undecaprenyl diphosphate (rxn30652; gapfilling)
H2O + Dihydroneopterin phosphate => Phosphate + Dihydroneopterin (rxn30654; gapfilling)
H2O + S-Dihydroorotate => H+ + N-Carbamoyl-L-aspartate (rxn30655; gapfilling)
H2O + Hydrouracil => H+ + 3-Ureidopropanoate (rxn30656; gapfilling)
H2O + 3-Methyl-2-oxobutanoate => DIOH-ISOVALERATE (rxn30657; gapfilling)
H2O + 3MOP => 2,3-Dihydroxy-3-methylvalerate (rxn30658; gapfilling)
H+ + CDP + DOLICHOLP => CTP + Dolichol (rxn30659; gapfilling)
ATP + TPP => ADP + TTP (rxn30662; gapfilling)
dUTP => PPi + dUMP (rxn30663; gapfilling)
O2 + L-Ascorbate + 1-Aminocyclopropane-1-carboxylate <=> CO2 + HCN + Dehydroascorbate + Ethylene (rxn30664; gapfilling)
H2O + beta-D-Fructose 1,6-bisphosphate => Phosphate + beta-D-Fructose 6-phosphate (rxn30665; gapfilling)
H2O + 7 ATP + 14 NADPH + 8 Acetyl-CoA + 6 H+ => 14 NADP + 7 ADP + 7 Phosphate + 8 CoA + Palmitate (rxn30666; gapfilling)
NAD + Formaldehyde => NADH + Formate (rxn30668; gapfilling)
10-Formyltetrahydrofolate => Formate + Tetrahydrofolate (rxn30670; gapfilling)
TPP + Undecaprenyl-diphospho N-acetylglucosamine-N-acetylmannosaminuronate-N-acetamido-4,6-dideoxy-D-galactose => dTDP-4-acetamido-4,6-dideoxy-D-galactose + Undecaprenyl-diphospho-N-acetylglucosamine-N-acetylmannosaminuronate (rxn30671; gapfilling)
L-Galactono-1,4-lactone + 2 Cytochromes-C <=> L-Ascorbate + 2 Cytochromes-C-Reduced (rxn30675; gapfilling)
NAD + Phosphate + Glyceraldehyde3-phosphate => NADH + 2 H+ + DPG (rxn30676; gapfilling)
H2O + GDP-4-dehydro-D-rhamnose => GDP-mannose (rxn30677; gapfilling)
NAD + L-Glutamate => NADH + NH3 + 2-Oxoglutarate (rxn30678; gapfilling)
NADP + L-Glutamate => NADPH + NH3 + 2-Oxoglutarate (rxn30679; gapfilling)
H2O + L-Glutamine => NH3 + L-Glutamate (rxn30680; gapfilling)
Oxidized glutathione => H2O2 + 2 GSH (rxn30681; gapfilling)
Ubiquinone-8 + DL-Glyceryl 1-phosphate => Glycerone-phosphate + Ubiquinol-8 (rxn30682; gapfilling)
ATP + Glycerol => ADP + H+ + DL-Glyceryl 1-phosphate (rxn30683; gapfilling)
NAD + Glycolaldehyde => NADH + Glycolate (rxn30685; gapfilling)
H2O + Glycine + 5-10-Methylenetetrahydrofolate => L-Serine + Tetrahydrofolate (rxn30686; gapfilling)
(R)-S-Lactoylglutathione => GSH + D-Lactate (rxn30687; gapfilling)
ATP + L-Glutamine + XMP => PPi + AMP + L-Glutamate + GMP (rxn30688; gapfilling)
GTP => Formate + 7,8-Dihydroneopterin 3'-triphosphate (rxn30690; gapfilling)
GTP => PPi + Formate + 2,5-Diamino-6-(5'-phosphoribosylamino)-4-pyrimidineone (rxn30691; gapfilling)
Guanine => NH3 + XAN (rxn30692; gapfilling)
Guanosine => NH3 + Xanthosine (rxn30693; gapfilling)
7,8-Dihydroneopterin 3'-triphosphate => PPi + Dihydroneopterin phosphate (rxn30694; gapfilling)
H2O + Heme + Farnesyldiphosphate => PPi + hemeO (rxn30695; gapfilling)
H2O + Phosphoribosyl-AMP => phosphoribosylformiminoaicar-phosphate (rxn30697; gapfilling)
13(S)-EOD => (9Z,11E,14Z)-(13S)-hydroperoxyoctadeca-(9,11,14)-trienoate (rxn30700; gapfilling)
Acetyl-CoA + Acetoacetyl-CoA => CoA + HMG-CoA (rxn30701; gapfilling)
FAD + 4-hydroxy-L-proline => H+ + FADH2 + 3-Hydroxy-L-1-pyrroline-5-carboxylate (rxn30702; gapfilling)
NAD + 3-Hydroxy-L-1-pyrroline-5-carboxylate => NADH + L-erythro-4-Hydroxyglutamate (rxn30703; gapfilling)
2 NADH + Malonyl-CoA + strcoa <=> 2 NAD + CoA + CO2 + Icosanoyl-CoA (rxn30704; gapfilling)
2 NADPH + Malonyl-CoA + strcoa <=> 2 NADP + CoA + CO2 + Icosanoyl-CoA (rxn30705; gapfilling)
CO2 + Indoleglycerol phosphate => 1-(2-carboxyphenylamino)-1-deoxyribulose 5-phosphate (rxn30707; gapfilling)
NAD + IMP => NADH + XMP (rxn30709; gapfilling)
H2O + IMP => FAICAR (rxn30710; gapfilling)
O2 + 2 Indoleacetaldehyde => H2O2 + 2 Indoleacetate (rxn30711; gapfilling)
H2O + Inosine => HYXN + Ribose (rxn30713; gapfilling)
NAD + Isopentenyldiphosphate => NADH + 1-Hydroxy-2-methyl-2-butenyl 4-diphosphate (rxn30714; gapfilling)
NADP + Isopentenyldiphosphate => NADPH + 1-Hydroxy-2-methyl-2-butenyl 4-diphosphate (rxn30715; gapfilling)
H2O + 3-Deoxy-D-manno-octulosonate8-phosphate => Phosphate + KDO (rxn30717; gapfilling)
H2O + Phosphoenolpyruvate + D-Arabinose5-phosphate => Phosphate + 3-Deoxy-D-manno-octulosonate8-phosphate (rxn30718; gapfilling)
H2O + 3-Ketolactose => beta-D-Glucose + 3-Keto-beta-D-galactose (rxn30719; gapfilling)
O2 + 2 L-Ascorbate <=> 2 Dehydroascorbate (rxn30720; gapfilling)
Dehydroascorbate => H2O2 + L-Ascorbate (rxn30721; gapfilling)
H2O + O2 + L-Aspartate => NH3 + H2O2 + Oxaloacetate (rxn30722; gapfilling)
4 Semidione => O2 + 4 Catechol (rxn30723; gapfilling)
NAD + L-Lactaldehyde => NADH + L-Lactate (rxn30724; gapfilling)
O2 + Phosphate + 4 H+ + 6-7-Dimethyl-8--1-D-ribityllumazine => 4--1-D-Ribitylamino-5-aminouracil + 3-4-dihydroxy-2-butanone4-phosphate (rxn30727; gapfilling)
Acetyl-CoA + Glyoxalate => CoA + L-Malate (rxn30728; gapfilling)
H2O + Amylose <=> alpha-D-Glucose (rxn30729; gapfilling)
H2O + L-Methionine => NH3 + 2-Oxobutyrate + MTTL (rxn30731; gapfilling)
H2O + Methacrylyl-CoA => 3-Hydroxyisobutyryl-CoA (rxn30732; gapfilling)
H2O + 3-Methylglutaconyl-CoA => HMG-CoA (rxn30733; gapfilling)
H2O + 5-Methylthioadenosine => Adenine + 5-Methylthio-D-ribose (rxn30734; gapfilling)
O2 + L-Inositol => Glucuronate (rxn30735; gapfilling)
N-Carbamoylputrescine => CO2 + NH3 + Putrescine (rxn30736; gapfilling)
H2O + Nicotinamide => NH3 + Niacin (rxn30738; gapfilling)
NAD + Nitrite => NADH + Nitrate (rxn30739; gapfilling)
H2O + Nicotinamide ribonucleotide => H+ + ribose-5-phosphate + Nicotinamide (rxn30740; gapfilling)
H2O + Succinylbenzoate => (1S,6R)-2-succinyl-6-hydroxy-2,4-cyclohexadiene-1-carboxylate (rxn30741; gapfilling)
CO2 + Phosphoenolpyruvate => Phosphate + Oxaloacetate (rxn30745; gapfilling)
ATP + 3-Phosphoglycerate => ADP + H+ + DPG (rxn30746; gapfilling)
H2O + O2 + Pyridoxamine phosphate => NH3 + Pyridoxal phosphate + H2O2 (rxn30747; gapfilling)
H2O + O2 + N1-Acetylspermine => H2O2 + N1-Acetylspermidine + 3-Aminopropanal (rxn30748; gapfilling)
O2 + ProtoporphyrinogenIX <=> Protoporphyrin (rxn30750; gapfilling)
H2O + L-Glutamine + PRPP => PPi + L-Glutamate + 5-Phosphoribosylamine (rxn30751; gapfilling)
H2O + Pseudouridine 5'-phosphate => Uracil + ribose-5-phosphate (rxn30752; gapfilling)
Phosphate + Quinolinate => Glycerone-phosphate + Iminoaspartate (rxn30754; gapfilling)
Phosphate + H2O2 + Quinolinate => O2 + L-Aspartate + Glycerone-phosphate (rxn30755; gapfilling)
CPD-84 => methylthioribulose-1-phosphate (rxn30756; gapfilling)
NAD + 1-Octanal => NADH + octanoate (rxn30757; gapfilling)
Vinyl cyanide => NH3 + Acrylate (rxn30758; gapfilling)
H2O + 3-cyanopyridine => Nicotinamide (rxn30762; gapfilling)
H2O + Crotonyl-CoA => (R)-3-Hydroxybutanoyl-CoA (rxn30763; gapfilling)
H2O + H+ + 2,5-Diamino-6-(5'-phosphoribosylamino)-4-pyrimidineone => NH3 + 5-Amino-6--5-phosphoribosylaminouracil (rxn30764; gapfilling)
ATP + Ribose => ADP + H+ + ribose-5-phosphate (rxn30765; gapfilling)
CO2 + D-Ribulose 1,5-bisphosphate => 2 3-Phosphoglycerate (rxn30767; gapfilling)
D-Ribulose5-phosphate <=> L-Xylulose 5-phosphate (rxn30768; gapfilling)
NADPH + O2 + Palmitate => NADP + 16-Hydroxypalmitate (rxn30769; gapfilling)
NADPH + O2 + 16-Hydroxypalmitate => NADP + 10,16-Dihydroxyhexadecanoic acid (rxn30770; gapfilling)
2 NADPH + O2 + Oleate => 2 NADP + 18-Hydroxyoleate (rxn30771; gapfilling)
NADPH + O2 + 18-Hydroxyoleate => NADP + 9,10-Epoxy-18-hydroxystearate (rxn30772; gapfilling)
H2O + 9,10-Epoxy-18-hydroxystearate => 9,10,18-Trihydroxystearate (rxn30773; gapfilling)
NADPH + O2 + Ferulate => NADP + 5-Hydroxyferulate (rxn30775; gapfilling)
Nitrite + 6 Reduced-ferredoxins => NH3 + 6 Oxidized-ferredoxins (rxn30778; gapfilling)
3-Hexenol => 2 H+ + 3-Hexenal (rxn30783; gapfilling)
NADPH + O2 + L-Tryptophan => NADP + CO2 + 3-Indoleacetaldoxime (rxn30786; gapfilling)
H2O + 3-Indoleacetonitrile => 3-Indoleacetaldoxime (rxn30787; gapfilling)
3-Indoleacetonitrile => NH3 + Indoleacetate (rxn30788; gapfilling)
indol + DL-Glyceryl 1-phosphate => 2 H+ + Indoleglycerol phosphate (rxn30790; gapfilling)
H2O + Sucrose => D-Fructose + alpha-D-Glucose (rxn30792; gapfilling)
H2O + 2 Amylose <=> alpha-Maltose (rxn30797; gapfilling)
Benzoyl-CoA => CoA + Benzoate (rxn30800; gapfilling)
NADPH + O2 + Benzoate => NADP + SALC (rxn30801; gapfilling)
Benzoyl-CoA => 2-hydroxybenzoyl-CoA (rxn30802; gapfilling)
2-hydroxybenzoyl-CoA => CoA + SALC (rxn30803; gapfilling)
NADP + 18-Oxooleate => NADPH + Octadec-9-ene-1,18-dioic-acid (rxn30804; gapfilling)
H2O + alpha-Maltose => 2 alpha-D-Glucose (rxn30805; gapfilling)
Acetyl-CoA + 4-methylthio 2-oxobutyrate => CoA + 2-(2'-Methylthio)ethylmalate (rxn30806; gapfilling)
H2O + IAA-Ala => L-Alanine + Indoleacetate (rxn30811; gapfilling)
H2O + IAA-Leu => L-Leucine + Indoleacetate (rxn30812; gapfilling)
H2O + IAA-Asp => L-Aspartate + Indoleacetate (rxn30813; gapfilling)
H2O + IAA-Glu => L-Glutamate + Indoleacetate (rxn30814; gapfilling)
H2O + IAA-Gln => L-Glutamine + Indoleacetate (rxn30815; gapfilling)
2 Ascorbate radical => H2O2 + 2 L-Ascorbate (rxn30819; gapfilling)
O2 + L-Ascorbate <=> Ascorbate radical (rxn30820; gapfilling)
NADPH + O2 + Campest-4-en-3-one => NADP + 22alpha-Hydroxy-campest-4-en-3-one (rxn30825; gapfilling)
Isopentenyl-ADP => Phosphate + Isopentenyl-AMP (rxn30833; gapfilling)
Isopentenyl-AMP => Phosphate + Indolepyruvate (rxn30835; gapfilling)
Indolepyruvate => N6-Dimethylallyladenine + Ribose (rxn30837; gapfilling)
NADPH + O2 + L-Phenylalanine => NADP + CO2 + (Z)-Phenylacetaldehyde oxime (rxn30843; gapfilling)
H2O + FAD + N6-Dimethylallyladenine => Adenine + FADH2 + 3-Methylbut-2-enal (rxn30844; gapfilling)
FAD + Indolepyruvate => Adenosine + FADH2 + 3-Methylbut-2-enal (rxn30845; gapfilling)
NADPH + O2 + 13(1)-Hydroxy-Mg-protoporphyrin IX 13-monomethyl ester <=> NADP + 13(1)-Oxo-Mg-protoporphyrin IX 13-monomethyl ester (rxn30854; gapfilling)
GDP + H+ + CPD-5163 => GDP-mannose + CPD-5162 (rxn30856; gapfilling)
CPD-166 + CPD-5170 <=> Oligosaccharide-PP-Dol + DOLICHOLP (rxn30857; gapfilling)
NADP + UDP-L-rhamnose => NADPH + UDP-glucose (rxn30858; gapfilling)
H2O + Phosphocholine => Phosphate + Choline (rxn30859; gapfilling)
H2O + Nicotinamide ribonucleotide => Phosphate + N-Ribosylnicotinamide (rxn30860; gapfilling)
NADPH + O2 + alpha-Carotene => NADP + Zeinoxanthin (rxn30861; gapfilling)
NADPH + O2 + Zeinoxanthin => NADP + Lutein (rxn30862; gapfilling)
9-mercaptodesthiobiotin => S + Dethiobiotin (rxn30863; gapfilling)
O2 + 2-Oxoglutarate + Resivit <=> CO2 + Succinate + IdB 1027 (rxn30864; gapfilling)
H2O + O2 + 1,3-Propanediamine => NH3 + H2O2 + 3-Aminopropanal (rxn30867; gapfilling)
NAD + 3-Aminopropanal => NADH + beta-Alanine (rxn30868; gapfilling)
NADP + 3-Aminopropanal => NADPH + beta-Alanine (rxn30869; gapfilling)
H2O + Acrylyl-CoA => 3-Hydroxypropanoyl-CoA (rxn30870; gapfilling)
3-Hydroxypropanoyl-CoA => CoA + Hydracrylic acid (rxn30871; gapfilling)
H2O + H+ + 1-Pyrroline => 4-Aminobutanal (rxn30873; gapfilling)
H2O + 1-(3-aminopropyl)-pyrrolinium => 1-(3-aminopropyl)-4-aminobutanal (rxn30874; gapfilling)
H2O + Cys-Gly => Glycine + L-Cysteine (rxn30878; gapfilling)
O2 + 2-Oxoglutarate + DIBOA => CO2 + Succinate + TRIBOA (rxn30879; gapfilling)
FAD + DL-Glyceryl 1-phosphate <=> Glycerone-phosphate + FADH2 (rxn30880; gapfilling)
H+ + Dihydrolipoate + ribose-1-arsenate <=> Lipoate + Arsenite + Ribose (rxn30882; gapfilling)
H2O + (2R)-4-hydroxy-7-methoxy-3-oxo-3,4-dihydro-2H-1,4-benzoxazin-2-yl beta-D-glucopyranoside => beta-D-Glucose + DIMBOA (rxn30884; gapfilling)
H2O + Inositol 1,2,4,5,6-pentakisphosphate => Phosphate + 1D-myo-inositol (1,2,5,6) tetrakisphosphate (rxn30888; gapfilling)
H2O + 1D-myo-inositol (1,2,5,6) tetrakisphosphate => Phosphate + 1D-myo-inositol (1,2,6) trisphosphate (rxn30889; gapfilling)
H2O + 1D-myo-inositol (1,2,6) trisphosphate => Phosphate + 1D-myo-inositol (1,2) biphosphate (rxn30890; gapfilling)
H2O + 1D-myo-inositol (1,2) biphosphate => Phosphate + 1D-myo-inositol (2) monophosphate (rxn30891; gapfilling)
H2O + 1D-myo-inositol (1,2,3,6) tetrakisphosphate => Phosphate + 1D-myo-inositol (1,2,3) trisphosphate (rxn30893; gapfilling)
H2O + 1D-myo-inositol (1,2,3,6) tetrakisphosphate => Phosphate + 1D-myo-inositol (1,2,6) trisphosphate (rxn30894; gapfilling)
H2O + 1D-myo-inositol (1,2,3) trisphosphate => Phosphate + 1D-myo-inositol (1,2) biphosphate (rxn30895; gapfilling)
H2O + 1D-myo-inositol (1,2) biphosphate => Phosphate + Inositol 1-phosphate (rxn30896; gapfilling)
H2O + Inositol 1-phosphate => Phosphate + L-Inositol (rxn30897; gapfilling)
H2O + 1D-myo-inositol (2) monophosphate => Phosphate + L-Inositol (rxn30898; gapfilling)
H2O + 1D-myo-inositol (1,2,3,4) tetrakisphosphate => Phosphate + 1D-myo-inositol (1,2,3) trisphosphate (rxn30900; gapfilling)
H2O + 1D-myo-inositol (1,2,3,4) tetrakisphosphate => Phosphate + 1D-myo-inositol (2,3,4) trisphosphate (rxn30901; gapfilling)
H2O + 1D-myo-inositol (2,3,4) trisphosphate => Phosphate + 1D-myo-inositol (2,4) bisphosphate (rxn30902; gapfilling)
H2O + 1D-myo-inositol (2,4) bisphosphate => Phosphate + 1D-myo-inositol (2) monophosphate (rxn30903; gapfilling)
H2O + IMP => Phosphate + Inosine (rxn30907; gapfilling)
H2O + GMP => Phosphate + Guanosine (rxn30908; gapfilling)
NAD + HYXN => NADH + XAN (rxn30919; gapfilling)
NADPH + O2 + Cholesterol => NADP + 22beta-Hydroxycholesterol (rxn30931; gapfilling)
NADPH + O2 + delta5-Avenasterol => NADP + (22alpha)-hydroxy-isofucosterol (rxn30933; gapfilling)
O2 + Benzaldehyde => H2O2 + Benzoate (rxn30942; gapfilling)
O2 + Heptanal => H2O2 + HPA (rxn30947; gapfilling)
PPi + CPD-8111 => GTP (rxn30955; gapfilling)
2 H2S + CPD-8111 => Molybdopterin (rxn30956; gapfilling)
H2O + AMP + Molybdoenzyme molybdenum cofactor => H+ + Molybdate + Adenylated molybdopterin (rxn30957; gapfilling)
L-Cysteine + Molybdoenzyme molybdenum cofactor <=> L-Alanine + MoOS(OH)Dtpp-mP (rxn30958; gapfilling)
dichlorocarbene <=> 2 Cl- + CO (rxn30962; gapfilling)
dichlorocarbene <=> Formate + 2 Cl- (rxn30963; gapfilling)
H2O + N-Ribosylnicotinamide => H+ + Nicotinamide + Ribose (rxn30964; gapfilling)
Nicotinate ribonucleotide => ribose-5-phosphate + Niacin (rxn30965; gapfilling)
H2O + Ox-Thioredoxin + Protein-L-methionine <=> trdrd + Protein-L-Methionine-S-Oxides (rxn30966; gapfilling)
H2O + L-Methionine + Ox-Thioredoxin <=> trdrd + L-Methionine Sulfoxide (rxn30967; gapfilling)
Purine => 8-hydroxypurine (rxn30970; gapfilling)
H2O + E-Phenylitaconyl-CoA => (Hydroxymethylphenyl)succinyl-CoA (rxn30972; gapfilling)
2 NAD + 2 H+ + 4 e- <=> 2 NADH (rxn30973; gapfilling)
GTP => Phosphate + GDP (rxn30975; gapfilling)
ADPribose => AMP + ribose-5-phosphate (rxn30976; gapfilling)
O2 + CoproporphyrinogenIII <=> 2 CO2 + ProtoporphyrinogenIX (rxn30977; gapfilling)
ATP + H+ + L-Cysteine + Uridine <=> PPi + AMP + L-Alanine + 2-thiouridine (rxn30978; gapfilling)
H2O + L-Tryptophan => L-Serine + indol (rxn30979; gapfilling)
2 GSH + Arsenate <=> Oxidized glutathione + Arsenite (rxn30980; gapfilling)
H2O + Xanthosine => XAN + Ribose (rxn30981; gapfilling)
H2O + Guanosine => Guanine + Ribose (rxn30982; gapfilling)
H2O + phosphoserine => Phosphate + L-Serine (rxn30983; gapfilling)
H2O + 6 Amylose <=> Maltohexaose (rxn30984; gapfilling)
2 H+ + Glycerone-phosphate + 2 e- <=> DL-Glyceryl 1-phosphate (rxn30986; gapfilling)
dCTP => CTP (rxn30989; gapfilling)
dUTP => UTP (rxn30990; gapfilling)
dATP => ATP (rxn30991; gapfilling)
dGTP => GTP (rxn30992; gapfilling)
NAD + DMAPP => NADH + 1-Hydroxy-2-methyl-2-butenyl 4-diphosphate (rxn30993; gapfilling)
NADP + DMAPP => NADPH + 1-Hydroxy-2-methyl-2-butenyl 4-diphosphate (rxn30994; gapfilling)
NAD + XAN => NADH + Urate (rxn30995; gapfilling)
Phytoene => 4 H+ + 9,9'-Di-cis-zeta-carotene (rxn31005; gapfilling)
9,9'-Di-cis-zeta-carotene => 2 H+ + 7,9,9'-tricis-Neurosporene (rxn31006; gapfilling)
7,9,9'-tricis-Neurosporene => 2 H+ + 7,9,7',9'-Tetra-cis-lycopene (rxn31007; gapfilling)
NADPH + O2 + Episterol <=> NADP + 5,7,24(28)-Ergostatrienol (rxn31015; gapfilling)
Acetaldehyde => H2O2 + Ethanol (rxn31016; gapfilling)
NADH + O2 + 4,4-Dimethyl-5alpha-cholesta-8-en-3beta-ol => NAD + 4alpha-hydroxymethyl-4beta-methyl-5alpha-cholesta-8-en-3beta-ol (rxn31017; gapfilling)
NADPH + O2 + 4,4-Dimethyl-5alpha-cholesta-8-en-3beta-ol => NADP + 4alpha-hydroxymethyl-4beta-methyl-5alpha-cholesta-8-en-3beta-ol (rxn31018; gapfilling)
NADH + O2 + 4alpha-hydroxymethyl-4beta-methyl-5alpha-cholesta-8-en-3beta-ol <=> NAD + 4alpha-formyl-4beta-methyl-5alpha-cholesta-8-en-3beta-ol (rxn31019; gapfilling)
NADPH + O2 + 4alpha-hydroxymethyl-4beta-methyl-5alpha-cholesta-8-en-3beta-ol <=> NADP + 4alpha-formyl-4beta-methyl-5alpha-cholesta-8-en-3beta-ol (rxn31020; gapfilling)
NADH + O2 + 4alpha-formyl-4beta-methyl-5alpha-cholesta-8-en-3beta-ol => H2O + NAD + 4alpha-carboxy-4beta-methyl-5alpha-cholesta-8-en-3beta-ol (rxn31021; gapfilling)
NADPH + O2 + 4alpha-formyl-4beta-methyl-5alpha-cholesta-8-en-3beta-ol => H2O + NADP + 4alpha-carboxy-4beta-methyl-5alpha-cholesta-8-en-3beta-ol (rxn31022; gapfilling)
NADH + O2 + 4alpha-methyl-cholesta-8-enol => NAD + 4alpha-hydroxymethyl-5alpha-cholesta-8-en-3beta-ol (rxn31023; gapfilling)
NADPH + O2 + 4alpha-methyl-cholesta-8-enol => NADP + 4alpha-hydroxymethyl-5alpha-cholesta-8-en-3beta-ol (rxn31024; gapfilling)
NADH + O2 + 4alpha-hydroxymethyl-5alpha-cholesta-8-en-3beta-ol <=> NAD + 4alpha-formyl-5alpha-cholesta-8-en-3beta-ol (rxn31025; gapfilling)
NADPH + O2 + 4alpha-hydroxymethyl-5alpha-cholesta-8-en-3beta-ol <=> NADP + 4alpha-formyl-5alpha-cholesta-8-en-3beta-ol (rxn31026; gapfilling)
NADH + O2 + 4alpha-formyl-5alpha-cholesta-8-en-3beta-ol => H2O + NAD + 4alpha-carboxy-5alpha-cholesta-8-en-3beta-ol (rxn31027; gapfilling)
NADPH + O2 + 4alpha-formyl-5alpha-cholesta-8-en-3beta-ol => H2O + NADP + 4alpha-carboxy-5alpha-cholesta-8-en-3beta-ol (rxn31028; gapfilling)
NADPH + O2 + Supraene => NADP + Squalene 2,3-oxide (rxn31029; gapfilling)
NAD + Acetaldehyde => NADH + Acetate (rxn31030; gapfilling)
NADPH + O2 + 4,4-dimethyl-14alpha-hydroxymethyl-5alpha-cholesta-8,24-dien-3beta-ol <=> NADP + 4,4-dimethyl-14alpha-formyl-5alpha-cholesta-8,24-dien-3beta-ol (rxn31032; gapfilling)
NADPH + O2 + 4,4-dimethyl-14alpha-formyl-5alpha-cholesta-8,24-dien-3beta-ol => H2O + NADP + Formate + 4,4-Dimethyl-5alpha-cholesta-8,14,24-trien-3beta-ol (rxn31033; gapfilling)
NADH + O2 + 4alpha-hydroxymethyl-4beta-methyl-5alpha-cholesta-8,24-dien-3beta-ol <=> NAD + 4alpha-formyl-4beta-methyl-5alpha-cholesta-8,24-dien-3beta-ol (rxn31036; gapfilling)
NADPH + O2 + 4alpha-hydroxymethyl-4beta-methyl-5alpha-cholesta-8,24-dien-3beta-ol <=> NADP + 4alpha-formyl-4beta-methyl-5alpha-cholesta-8,24-dien-3beta-ol (rxn31037; gapfilling)
NADH + O2 + 4alpha-formyl-4beta-methyl-5alpha-cholesta-8,24-dien-3beta-ol => H2O + NAD + 4alpha-Methylzymosterol-4-carboxylate (rxn31038; gapfilling)
NADPH + O2 + 4alpha-formyl-4beta-methyl-5alpha-cholesta-8,24-dien-3beta-ol => H2O + NADP + 4alpha-Methylzymosterol-4-carboxylate (rxn31039; gapfilling)
NADH + O2 + 4-methylzymosterol => NAD + 4alpha-hydroxymethyl-5alpha-cholesta-8,24-dien-3beta-ol (rxn31040; gapfilling)
NADPH + O2 + 4-methylzymosterol => NADP + 4alpha-hydroxymethyl-5alpha-cholesta-8,24-dien-3beta-ol (rxn31041; gapfilling)
NADH + O2 + 4alpha-hydroxymethyl-5alpha-cholesta-8,24-dien-3beta-ol <=> NAD + 4alpha-formyl-5alpha-cholesta-8,24-dien-3beta-ol (rxn31042; gapfilling)
NADPH + O2 + 4alpha-hydroxymethyl-5alpha-cholesta-8,24-dien-3beta-ol <=> NADP + 4alpha-formyl-5alpha-cholesta-8,24-dien-3beta-ol (rxn31043; gapfilling)
NADH + O2 + 4alpha-formyl-5alpha-cholesta-8,24-dien-3beta-ol => H2O + NAD + 4alpha-carboxy-5alpha-cholesta-8,24-dien-3beta-ol (rxn31044; gapfilling)
NADPH + O2 + 4alpha-formyl-5alpha-cholesta-8,24-dien-3beta-ol => H2O + NADP + 4alpha-carboxy-5alpha-cholesta-8,24-dien-3beta-ol (rxn31045; gapfilling)
NADPH + H+ + 5alpha-Cholesta-7,24-dien-3beta-ol <=> NADP + Zymostenol (rxn31046; gapfilling)
NADH + O2 + Zymostenol <=> NAD + Provitamin D3 (rxn31047; gapfilling)
NADPH + O2 + Zymostenol <=> NADP + Provitamin D3 (rxn31048; gapfilling)
NADPH + O2 + Nicotine <=> H2O + NADP + nicotine N'-oxide (rxn31049; gapfilling)
NAD + 1-Pyrroline-5-carboxylate => NADH + L-Glutamate (rxn31050; gapfilling)
NADP + 1-Pyrroline-5-carboxylate => NADPH + L-Glutamate (rxn31051; gapfilling)
H2O + L-Galactose 1-phosphate => Phosphate + L-Galactose (rxn31053; gapfilling)
2-Biphenylol => beta-D-Fructose 1,6-bisphosphate (rxn31055; gapfilling)
2-Biphenylol => 2 Phosphate + 2-Carboxy-D-arabinitol (rxn31056; gapfilling)
CPDQT-9 => 2-Carboxy-D-arabinitol (rxn31057; gapfilling)
CPDQT-10 => Phosphate + CPDQT-9 (rxn31058; gapfilling)
H2O + UMP => Phosphate + Uridine (rxn31059; gapfilling)
3-demethylubiquinol-9 => O2 + CPDQT-13 (rxn31060; gapfilling)
S-Adenosyl-L-methionine + CPDQT-14 <=> S-Adenosyl-homocysteine + CPDQT-13 (rxn31061; gapfilling)
O2 + CPDQT-15 <=> CPDQT-14 (rxn31062; gapfilling)
S-Adenosyl-L-methionine + 2-nonaprenyl-6-hydroxyphenol => S-Adenosyl-homocysteine + CPDQT-15 (rxn31063; gapfilling)
2-nonaprenyl-6-hydroxyphenol => O2 + CPDQT-17 (rxn31064; gapfilling)
Nonaprenyl-4-hydroxybenzoate => CO2 + CPDQT-17 (rxn31065; gapfilling)
Acetyl-CoA + 2-Oxo-5-methylthiopentanoic acid => CoA + 2-(3'-Methylthio)propylmalate (rxn31068; gapfilling)
Acetyl-CoA + 2-Oxo-6-methylthiohexanoic acid => CoA + 2-(4'-Methylthio)butylmalate (rxn31069; gapfilling)
Acetyl-CoA + 2-Oxo-7-methylthioheptanoic acid => CoA + 2-(5'-Methylthio)pentylmalate (rxn31070; gapfilling)
Acetyl-CoA + 8-Methylthio-2-octanoic acid => CoA + 2-(6'-Methylthio)hexylmalate (rxn31071; gapfilling)
Acetyl-CoA + 9-Methylthio-2-nonanoic acid => CoA + 2-(7'-Methylthio)heptylmalate (rxn31072; gapfilling)
H2O + ATP + L-Methionine => Phosphate + PPi + S-Adenosyl-L-methionine (rxn31073; gapfilling)
S-Formylglutathione => GSH + Formate (rxn31074; gapfilling)
H2O + O2 + Sarcosine => H2O2 + Glycine + Formaldehyde (rxn31075; gapfilling)
H2O + Sedoheptulose 1,7-bisphosphate => Phosphate + Sedoheptulose7-phosphate (rxn31076; gapfilling)
Sulfate + 2 Cytochromes-C-Reduced <=> Sulfite + 2 Cytochromes-C (rxn31078; gapfilling)
NAD + 4-Oxobutanoate => NADH + Succinate (rxn31081; gapfilling)
NADP + 4-Oxobutanoate => NADPH + Succinate (rxn31082; gapfilling)
H2O + 6-Phosphosucrose => Phosphate + Sucrose (rxn31083; gapfilling)
UDP-glucose + D-Fructose <=> UDP + H+ + Sucrose (rxn31084; gapfilling)
H2S + 6 Oxidized-ferredoxins => Sulfite + 6 Reduced-ferredoxins (rxn31085; gapfilling)
ADP + Thiamine phosphate => ATP + Thymidine (rxn31089; gapfilling)
Dihydrofolate + Thiamine phosphate => 5-10-Methylenetetrahydrofolate + dUMP (rxn31090; gapfilling)
H2O + Tiglyl-CoA => 2-methyl-3-hydroxy-butyryl-CoA (rxn31091; gapfilling)
H2O + TRHL => 2 beta-D-Glucose (rxn31094; gapfilling)
H2O + Trehalose 6-phosphate => Phosphate + TRHL (rxn31095; gapfilling)
H2O + L-Tryptophan + Glyceraldehyde3-phosphate => L-Serine + Indoleglycerol phosphate (rxn31096; gapfilling)
H2O + O2 + Urate => H2O2 + 5-Hydroxyisourate (rxn31100; gapfilling)
Urea => CO2 + 2 NH3 (rxn31101; gapfilling)
Ureidoglycolate => CO2 + 2 NH3 + Glyoxalate (rxn31102; gapfilling)
H2O + Uridine => Uracil + Ribose (rxn31103; gapfilling)
Hydroxymethylbilane <=> H2O + UroporphyrinogenIII (rxn31104; gapfilling)
H2O + XMP => Phosphate + Xanthosine (rxn31106; gapfilling)
ATP + D-Lyxulose => ADP + H+ + L-Xylulose 5-phosphate (rxn31107; gapfilling)
Glucose_biomass => alpha-D-Glucose (rxn31108; gapfilling)
Sucrose_biomass => Sucrose (rxn31109; gapfilling)
Cellulose <=> Cellulose_biomass (rxn31110; gapfilling)
D-Xylose_biomass => Xylose (rxn31112; gapfilling)
L-Glutamyl-tRNA-Glu <=> tRNA-Glu + L-Glutamate_biomass (rxn31113; gapfilling)
Gln-tRNA(Gln) <=> tRNA(Gln) + L-Glutamine_biomass (rxn31124; gapfilling)
beta-D-Fructose_biomass => beta-D-Fructose (rxn31136; gapfilling)
Hexadecanoic acid_biomass => Palmitate (rxn31137; gapfilling)
PPi + dATP_biomass => dATP (rxn31138; gapfilling)
PPi + dGTP_biomass => dGTP (rxn31139; gapfilling)
PPi + dCTP_biomass => dCTP (rxn31140; gapfilling)
PPi + dTTP_biomass => TTP (rxn31141; gapfilling)
PPi + GTP_biomass => GTP (rxn31143; gapfilling)
PPi + CTP_biomass => CTP (rxn31144; gapfilling)
PPi + UTP_biomass => UTP (rxn31145; gapfilling)
Riboflavin_biomass => Riboflavin (rxn31147; gapfilling)
Biotin_biomass => BIOT (rxn31148; gapfilling)
Ubiquinone_biomass => Q (rxn31150; gapfilling)
Thiamin => Thiamin_biomass (rxn31151; gapfilling)
Nicotinamide <=> Nicotinamide_biomass (rxn31152; gapfilling)
CoA + Propinol adenylate => AMP + Propionyl-CoA (rxn31220; gapfilling)
O2 + Butyryl-CoA => H2O2 + Crotonyl-CoA (rxn31221; gapfilling)
PPi + Propinol adenylate => ATP + Propionate (rxn31224; gapfilling)
2 Amylose <=> Starch (rxn31229; gapfilling)
H2O + Starch <=> alpha-Maltose (rxn31231; gapfilling)
2-Oxoglutarate + L-Isoleucine <=> L-Glutamate + 3-Methyl-2-oxopentanoate (rxn31232; gapfilling)
H+ + gamma-Carotene + AH2 <=> beta-Carotene + A (rxn31246; gapfilling)
H+ + Lipoamide + 3-Methyl-2-oxopentanoate => CO2 + S-(2-Methylbutanoyl)-dihydrolipoamide (rxn31250; gapfilling)
O2 + Hexanoyl-CoA => H2O2 + (2E)-Hexenoyl-CoA (rxn31260; gapfilling)
R-S-Alanylglycine => Glycine + R-S-Alanine (rxn31267; gapfilling)
1-Phenylethanol <=> 2 H+ + Acetophenone + 2 e- (rxn31281; gapfilling)
UDP-N-acetylglucosamine + Phosphatidylinositol <=> UDP + G00143 (rxn31282; gapfilling)
GDP + G00003 => GDP-mannose + Chitobiosyldiphosphodolichol (rxn31286; gapfilling)
GDP + G00004 => GDP-mannose + G00003 (rxn31287; gapfilling)
4 H2O + G00011 => 4 D-Mannose + G00012 (rxn31290; gapfilling)
UDP + G00013 => UDP-N-acetylglucosamine + G00012 (rxn31291; gapfilling)
2 H2O + G00013 => 2 D-Mannose + G00014 (rxn31292; gapfilling)
GDP-L-fucose + G00057 <=> GDP + Type IIIH glycolipid (rxn31295; gapfilling)
GDP + G00074 => GDP-L-fucose + G00073 (rxn31297; gapfilling)
GDP-L-fucose + Monofucosyllactoisooctaosylceramide <=> GDP + G00079 (rxn31299; gapfilling)
GDP + G00006 => GDP-mannose + G10526 (rxn31300; gapfilling)
GDP-L-fucose + G00038 <=> GDP + Type IB glycolipid (rxn31302; gapfilling)
2-Oxoglutarate + H+ + Isochorismate => CO2 + Pyruvate + (1S,6R)-2-succinyl-6-hydroxy-2,4-cyclohexadiene-1-carboxylate (rxn31310; gapfilling)
2 H2O + Dextrin <=> 2 alpha-D-Glucose (rxn31315; gapfilling)
3 ATP + 2 NADPH + O2 + 2 H+ => 2 H2O + 2 NADP + 3 ADP + 3 Phosphate + 8 hn (rxn31320; gapfilling)
H2O + 1.5 ATP + FAD => 0.5 O2 + 1.5 ADP + 1.5 Phosphate + FADH2 (rxn31331; gapfilling)
hemeO => Heme (rxn31334; gapfilling)
L-Cysteine + C15811 <=> L-Alanine + C15812 (rxn31336; gapfilling)
H2O + G13033 => N-Acetyl-D-chondrosamine + G08421 (rxn31349; gapfilling)
H2O + G06780 => N-Acetyl-D-chondrosamine + G08421 (rxn31350; gapfilling)
2 ATP => 2 ADP + 2 Phosphate + 2 hn (rxn31379; gapfilling)
5 H2O + 5 ATP + 3 Reducedferredoxin => 5 ADP + 5 Phosphate + 5 H+ + 3 Oxidizedferredoxin (rxn31380; gapfilling)